ENDOGENOUS CARDIOTONIC STEROIDS IN KIDNEY FAILURE: A REVIEW AND A HYPOTHESIS
ENDOGENOUS CARDIOTONIC STEROIDS IN KIDNEY FAILURE: A REVIEW AND A HYPOTHESIS. John M. Hamlyn, et al. Adv Chronic Kidney Dis. ;22(3):232-244. PMC4410676, Figure 1

In CKD, progressive loss of nephrons generates humoral signals that activate a slow neuromodulatory pathway in the brain. The slow pathway raises preganglionic SNA and circulating EO. The sustained elevation of circulating EO (red dashed lines) amplifies ganglionic function [1] and raises postganglionic sympathetic nerve activity, enhances the effect of sympathetic nerve activity [2] in the vascular wall, and directly amplifies Ca2+signaling [3] in arterial myocytes. Block of angiotensin II receptors, or MR, or EO in the brain may normalize downstream events. Elements of the pathway have been demonstrated in rodents and portions have been shown in human tissue. The mechanism by which activation of the CNS slow pathway raises plasma EO may involve ACTH. The relative contribution of adrenal and brain EO to the elevated circulating EO in CKD is not known. Elevated circulating MBG is shown as secondary to volume expansion (no data demonstrate CNS control of MBG); renal ischemia may trigger MBG. In the scheme presented, sustained increases in MBG and EO elevate BP and also promote renal and cardiac damage that enhances the progression of renal failure. The signaling pathways for the fibrotic effects have been described elsewhere,. This feed-forward mechanism provides further stimulus to circulating EO and MBG and may accelerate progression to complete failure. Maneuvers that block EO and MBG ameliorate this cycle of events,,. Yellow horizontal bars: potential sites for acute antagonism by canrenone. White stars: sites of synaptic plasticity. The same overall pressor mechanism may be active among some patients with essential hypertension and in heart failure, and also where there are sustained increases in angiotensin II (e.g., low salt intake).Abbreviations: AT1R, angiotensin type I receptor. CKF, chronic kidney failure. CNS, central nervous system. EO, endogenous ouabain, GFR, glomerular filtration rate. MR, mineralocorticoid receptor. MT, myogenic tone. NCX1, sodium calcium exchanger type 1. SERCA, sarcoplasmic reticulum calcium ATPase. SNA, sympathetic nerve activity. TPVR, total peripheral vascular resistance. TRPC6, transient receptor potential cation channel, subfamily C, member 6.
